Pathway figure: The Tcb utilization pathway of S
Paper: Involvement of the Cra Global Regulatory Protein in the Expression of the iscRSUA Operon, Revealed during Studies of Tricarballylate Catabolism in Salmonella enterica  . Jeffrey A. Lewis, et al. J Bacteriol. 2009 Apr;191(7):2069-2076. PMC2655522, F1

Caption: The Tcb utilization pathway of S. enterica. Of relevance to this paper is the function of the TcuB protein, which requires two [4Fe-4S] clusters for function (). TcuB is required to shuttle electrons from the reduced FAD cofactor of TcuA to the quinone pool in the cell membrane. Both ApbC and IscU play a functional role in [4Fe-4S] cluster maturation in TcuB.
